NADH:N-hydroxy-2-acetamidofluorene N-oxidoreductase
KEGG reaction R04046

Equation:
2-Acetamidofluorene + NAD+ + H2O <=> N-Hydroxy-2-acetamidofluorene + NADH + H+

Compounds:
* H2O (C00001, H2O)
* NAD+ (C00003, C21H28N7O14P2)
* NADH (C00004, C21H29N7O14P2)
* H+ (C00080, H)
* 2-Acetamidofluorene (C02778, C15H13NO)
* N-Hydroxy-2-acetamidofluorene (C03954, C15H13NO2)

Substrate-product pairs:
* NAD+ / NADH (RC00001)
* 2-Acetamidofluorene / N-Hydroxy-2-acetamidofluorene (RC00245)

Enzymes:
* N-hydroxy-2-acetamidofluorene reductase (EC 1.7.1.12)

Comment:
* see R04047 (NADPH)

Cross-references:
* RHEA: 13112
